Leptodactylone
KEGG compound C09271

[Properties]
Formula: C11H10O5
Exact mass: 222.0528
Mol weight: 222.19

[Classification]
Phytochemical compounds > Phenylpropanoids > Coumarins > Coumarins

[Cross-references]
CAS: 61899-44-3
PubChem: 11462
KNApSAcK: C00002479
NIKKAJI: J2.380.494H
